# MFS transporter, OCT family, solute carrier family 22 (organic cation transporter), member 13
KEGG ortholog K08209
Symbol: SLC22A13

[Functional classification]
- KEGG Orthology (KO) > Brite Hierarchies > Protein families: signaling and cellular processes > Transporters
- Transporters > Solute carrier family (SLC) > SLC22: Organic cation/anion/zwitterion transporter
- Transporters > Major facilitator superfamily (MFS) > Organic acid transporters > Organic cation transporter (OCT) family

[Genes in model organisms]
- Homo sapiens (human): SLC22A13
- Mus musculus (house mouse): Slc22a13
- Rattus norvegicus (rat): 120094289, Slc22a13, Slc22a13l1
- Danio rerio (zebrafish): si:dkey-166k12.1, slc22a13a, slc22a13b

[Cross-references]
- GO: 0015101
- TC: 2.A.1.19.17
